Flt3l: innate immunity interactions
Curated in InnateDB. Organism: Mus musculus.

Irf8 interacts with Flt3l (physical association; Flt3l dna). chromatin immunoprecipitation array, macrophage, ascites, PMID 21731497